# COMMD1+CUL2+ELOB+ELOC+SOCS1
Organism: Homo sapiens
Identifier: complex of O15524_Q13617_Q15369_Q15370_Q8N668

Regulation collected from pathway and interaction resources:
Binding partners, no direction known: KAT2A [SPIKE; PMID 19339690]

Intercellular roles and location: intracellular